Equation: (2Z,4E)-2-aminomuconate + H2O = (3E)-2-oxohex-3-enedioate + NH4(+)
Left side:
- (2Z,4E)-2-aminomuconate [(2Z,4E)-2-ammoniomuconate(1−)]: CHEBI:77859; formula C6H6NO4, charge -1; SMILES [NH3+]/C(=C\C=C\C(=O)[O-])C(=O)[O-]
- H2O [water]: CHEBI:15377; formula H2O, charge 0; SMILES O
Right side:
- (3E)-2-oxohex-3-enedioate: CHEBI:64908; formula C6H4O5, charge -2; SMILES O=C([O-])C/C=C/C(=O)C(=O)[O-]
- NH4(+) [ammonium]: CHEBI:28938; formula H4N, charge 1; SMILES [NH4+]
Reaction SMILES (left to right): [NH3+]/C(=C\C=C\C(=O)[O-])C(=O)[O-].[H]O[H]>>O=C([O-])C/C=C/C(=O)C(=O)[O-].[H][N+]([H])([H])[H]
Status: approved, chemically balanced.

Enzymes curated in Swiss-Prot (4 proteins, 4 organisms):
- Comamonas testosteroni (Pseudomonas testosteroni): cnbH (Q38M35; experimental; PMID:16517619)
- Pseudomonas sp: amnD (Q9KWS2; experimental; PMID:11081795)
- Ectopseudomonas oleovorans (Pseudomonas oleovorans): (P81593)
- Pseudomonas fluorescens: nbaF (Q83V27; by similarity)

Literature: PMID:11081795, PMID:12620844, PMID:9573204, PMID:9471964

Enzyme classification: EC 3.5.99.5, 2-aminomuconate deaminase
Gene Ontology function: GO:0050540 2-aminomuconate deaminase activity
Cross-references: MetaCyc 3.5.99.5-RXN; KEGG R03887
Rhea entry RHEA:20996.
